A human gene variant entry

Variations
  mutations; OmimVar: 600194

Networks
  Cornified envelope formation (nt06545)

Diseases
  Ichthyosis bullosa of Siemens (H00693)

Name of this variant: KRT2 mutation
KEGG variant 3849v1, Homo sapiens
Type: Loss of function
Gene: KRT2  keratin, type II cytoskeletal 2 epidermal

References
  Rothnagel JA et al. Mutations in the rod domain of keratin 2e in patients with ichthyosis bullosa of Siemens. Nat Genet 7:485-90 (1994) PMID:7524919
